Type: protein
Organism: Homo sapiens

Targets:
[this protein] up-regulates Ribosome biogenesis (phenotype) (indirect). PMID 19812304, PMID 23318442
[this protein] is a component of 40S cytosolic small ribosomal subunit (complex). PMID 25901680

Regulator: RPS6
Identifier: P62753
Protein name: Small ribosomal subunit protein eS6